Pathway: GDP-alpha-D-mannose biosynthesis
Organism: Glycine max (Soybean) (Glycine hispida)

Class: Nucleotide-sugar biosynthesis

Sub-pathway: alpha-D-mannose 1-phosphate from D-fructose 6-phosphate
Step 2 of 2: Phosphomannomutase, gene PMM, UniProt Q1W376, EC 5.4.2.8
  alpha-D-mannose 1-phosphate = D-mannose 6-phosphate [RHEA:11140] PMID:17217471
  Cofactors: Mg(2+)
  Location: Cytoplasm
  Evidence for the pathway: curator inference
